Data on one enzyme class from the literature (BRENDA)
Reaction: 2 glutathione +

Natural substrates and products:
- GSH + homocystine <=> GSSG + homocysteine; Bos taurus [Racker 1955]

Substrates and products:
- 2 glutathione + homocystine -> glutathione disulfide + 2 homocysteine; Aspergillus flavipes [El-Sayed 2015]
- 2 lysine + homocystine -> glutathione disulfide + 2 homocysteine; Aspergillus flavipes [El-Sayed 2015]
- cysteine + homocystine -> cystine + 2 homocysteine; Aspergillus flavipes [El-Sayed 2015]

KM:
- 14.3 mM for glutathione (pH 5.2, 40°C); Aspergillus flavipes [El-Sayed 2015]
- 15.1 mM for cysteine (pH 5.2, 40°C); Aspergillus flavipes [El-Sayed 2015]

kcat:
- 0.056 s-1 for cysteine (pH 5.2, 40°C); Aspergillus flavipes [El-Sayed 2015]
- 0.078 s-1 for glutathione (pH 5.2, 40°C); Aspergillus flavipes [El-Sayed 2015]

Specific activity:
- 289.9 µmol/min/mg (pH 5.2, 40°C); Aspergillus flavipes [El-Sayed 2015]

Source tissue:
- liver; Bos taurus [Racker 1955]

Subunits:
- dimer (2 * 35000, SDS-PAGE); Aspergillus flavipes [El-Sayed 2015]

Molecular weight:
- 75000 Da (PAGE); Aspergillus flavipes [El-Sayed 2015]
- 79000-80000 Da (gel filtration); Aspergillus flavipes [El-Sayed 2015]

pH optimum:
- 6.5-7.6; Aspergillus flavipes [El-Sayed 2015]

Temperature optimum:
- 37 °C (assay at); Bos taurus [Racker 1955]
- 40 °C; Aspergillus flavipes [El-Sayed 2015]

pH stability:
- 6-8; Aspergillus flavipes [El-Sayed 2015]

Application:
- synthesis (maximum activity is obtained by nutritional optimization using GSH (0.4%) combined with homocystine (0.01%) and glucose (0.4%), NADH (30 mM) at medium initial pH 7.8. The yield of GHTHase is increased about 1.2 times upon starvation of the culture for two days, as compared to the non-sulfur starved culture. The GHTHase activity is increased by 13.7fold); Aspergillus flavipes [El-Sayed 2015]

Enzyme: EC 1.8.4.1: glutathione-homocystine transhydrogenase.
Synonyms: transhydrogenase, glutathione-homocystine
KEGG pathways: Cysteine and methionine metabolism; Glutathione metabolism
Protein:
- Bos taurus, Aspergillus flavipes [Racker 1955, El-Sayed 2015]

References:
[Racker 1955] Racker, E. Glutathione-homocystine transhydrogenase (1955), J. Biol. Chem., 217, 867-874.
[El-Sayed 2015] El-Sayed, A.; Hassan, A.; Yassin, M.; Hassan, A. Characterization of glutathione-homocystine transhydrogenase as a novel isoform of glutathione S-transferase from Aspergillus flavipes (2015), Pharm. Chem. J., 49, 373-383 .